menaquinone 7
Mus musculus, Comparative Toxicogenomics Database, MeSH C062629

Menaquinone 7 results in increased carboxylation of protein:
- Bglap (PMID 31173816)

Menaquinone 7 results in increased expression of mRNA:
- Tnfrsf11b (PMID 31173816)

Interactions in context:
- Warfarin inhibits the reaction [menaquinone 7 results in increased carboxylation of BGLAP protein] (PMID 31173816)

Effects on cell and tissue processes:
- menaquinone 7 results in increased alkaline phosphatase activity, in Skull, Cell Line (PMID 31173816)
- menaquinone 7 results in increased bone mineralization, in Skull, Cell Line (PMID 31173816)
- Warfarin affects the reaction [menaquinone 7 results in increased bone mineralization], in Skull, Cell Line (PMID 31173816)
- menaquinone 7 results in increased cellular metabolic process, in Skull, Cell Line (PMID 31173816)
